MNXR203759: reaction in the MetaNetX namespace

Reaction: 3H,5H-pyrimido[1,2-alpha]purin-6,10-dione (MNXM1412698) + O2 (MNXM735438) + H2O (WATER) = 1H,3H,5H-pyrimido[1,2-alpha]purin-2,6,10-trione (MNXM1412699) + H2O2 (MNXM732620)
Mass and charge balanced.
Compounds:
- 3H,5H-pyrimido[1,2-alpha]purin-6,10-dione (MNXM1412698; chebi:233251), C8H5N5O2, charge 0, SMILES O=C1C=CN2C(=O)C3=C(N=C2N1)NC=N3
- O2 (MNXM735438; chebi:15379), O2, charge 0, SMILES O=O
- H2O (WATER; mnx:WATER), H2O, charge 0, SMILES [H]O[H]
- 1H,3H,5H-pyrimido[1,2-alpha]purin-2,6,10-trione (MNXM1412699; chebi:233252), C8H5N5O3, charge 0, SMILES O=C1C=CN2C(=O)C3=C(N=C2N1)NC(=O)N3
- H2O2 (MNXM732620; chebi:16240), H2O2, charge 0, SMILES [H]OO[H]

The same reaction in each source database:
- Rhea 83659: 3H,5H-pyrimido[1,2-alpha]purin-6,10-dione + O2 + H2O = 1H,3H,5H-pyrimido[1,2-alpha]purin-2,6,10-trione + H2O2
